A sketch of components involved in HRT-mediated resistance signaling pathway
Blue light photoreceptors are required for the stability and function of a resistance protein mediating viral defense in Arabidopsis. Rae-Dong Jeong, et al. Plant Signal Behav. 2010 Nov;5(11):1504-1509. PMC3115268, F2

A sketch of components involved in HRT-mediated resistance signaling pathway. TC V-induced resistance response is initiated upon indirect interaction between the dominant resistance protein HRT and TCV's avirulence factor, the coat protein (CP). Upon recognition of the pathogen, an HRT-mediated response leads to HR, accumulation of SA and PR-1 gene expression. Mutations in EDS1, PAD4, EDS5 and SID2 genes do not compromise HR or PR-1 expression. However, mutation in EDS1 and lack of SA compromises both HR to TCV and associated induction of PR-1 gene. Resistance to TCV is dependent on EDS1, PAD4, EDS5 and SID2 genes. Exogenous application of SA upregulates expression of the HRT and this step is mediated via PAD4 (dash and dotted line). Exogenous application of SA also upregulates expression of EDS1, PAD4 and PR-1 genes. Absence of light abolishes both HR and resistance to TCV and this in turn is associated with degradation of HRT. HRT interacts with COP1, an E3 ubiquitin ligase. Under normal light conditions, CRY2 and PHOT2 repress COP1-derived degradation of HRT by negatively regulating COP1. Degradation of CRY2 relieves the repression of COP1 activity and results in degradation of HRT.

Possible Homo sapiens genes, matched automatically to the figure's text: CRY2, COP1
